Equation: 1,4-dinitrobenzene + NADH + O2 = 4-nitrocatechol + nitrite + NAD(+) + H(+)
Participants:
- 1,4-dinitrobenzene: CHEBI:51398; formula C6H4N2O4, charge 0; SMILES O=[N+]([O-])c1ccc([N+](=O)[O-])cc1
- NADH [NADH(2−)]: CHEBI:57945; formula C21H27N7O14P2, charge -2; SMILES NC(=O)C1=CN([C@@H]2O[C@H](COP(=O)([O-])OP(=O)([O-])OC[C@H]3O[C@@H](n4cnc5c(N)ncnc54)[C@H](O)[C@@H]3O)[C@@H](O)[C@H]2O)C=CC1
- O2 [dioxygen]: CHEBI:15379; formula O2, charge 0; SMILES O=O
- 4-nitrocatechol [2-hydroxy-4-nitrophenolate]: CHEBI:57730; formula C6H4NO4, charge -1; SMILES O=[N+]([O-])c1ccc([O-])c(O)c1
- nitrite: CHEBI:16301; formula NO2, charge -1; SMILES O=N[O-]
- NAD(+) [NAD(1−)]: CHEBI:57540; formula C21H26N7O14P2, charge -1; SMILES NC(=O)c1ccc[n+]([C@@H]2O[C@H](COP(=O)([O-])OP(=O)([O-])OC[C@H]3O[C@@H](n4cnc5c(N)ncnc54)[C@H](O)[C@@H]3O)[C@@H](O)[C@H]2O)c1
- H(+) [hydron]: CHEBI:15378; formula H, charge 1; SMILES [H+]
Reaction SMILES (left to right): O=[N+]([O-])C1=CC=C([N+](=O)[O-])C=C1.NC(=O)C1=CN([C@@H]2O[C@H](COP(=O)([O-])OP(=O)([O-])OC[C@H]3O[C@@H](N4C=NC5=C4N=CN=C5N)[C@H](O)[C@@H]3O)[C@@H](O)[C@H]2O)C=CC1.O=O>>O=[N+]([O-])C1=CC=C([O-])C(O)=C1.O=N[O-].NC(=O)C1=CC=C[N+]([C@@H]2O[C@H](COP(=O)([O-])OP(=O)([O-])OC[C@H]3O[C@@H](N4C=NC5=C4N=CN=C5N)[C@H](O)[C@@H]3O)[C@@H](O)[C@H]2O)=C1.[H+]
Status: approved, chemically balanced.

Literature: PMID:11823201

Enzyme classification: EC 1.14.12.23, nitroarene dioxygenase
Cross-references: MetaCyc RXN-16801
Rhea entry RHEA:57784.
